# L
Organism: Homo sapiens
Source: CancerGeneCensus, tissue type

Members (253):
ABI1, ABL1, ABL2, ACSL6, AFDN, AFF1, AFF3, AFF4, ARHGAP26, ARHGEF10L, ARHGEF12, ARNT, ASXL1, ATIC, BCL10, BCL11A, BCL11B, BCL2, BCL3, BCL6, BCL7A, BCL9, BCR, BIRC3, BTG1, BTG2, BTK, CALR, CARD11, CARS1, CBFA2T3, CBFB, CBL, CBLB, CCNC, CCND2, CCND3, CCR4, CCR7, CD274, CD28, CD79A, CD79B, CDK6, CDX2, CEBPA, CEP43, CHIC2, CHST11, CIITA
CLP1, CLTC, CLTCL1, CNOT3, CNTRL, CREBBP, CRLF2, CSF3R, CXCR4, DDX10, DDX6, DEK, DNM2, DNMT3A, ECT2L, EIF4A2, ELF4, ELL, ELN, EPS15, ETNK1, EZH2, FANCA, FANCC, FANCD2, FANCE, FANCF, FANCG, FBXO11, FCGR2B, FCRL4, FGFR1, FIP1L1, FLT3, FNBP1, FOXO3, FOXP1, FSTL3, GAS7, GATA1, GATA2, GMPS, GPHN, H4C4, HLF, HOXA11, HOXA13, HOXA9, HOXC11, HOXC13
HOXD11, HOXD13, HSP90AA1, HSP90AB1, ID3, IGF2BP2, IKBKB, IKZF1, IL2, IL21R, IL7R, IRF4, ITK, JAK1, JAK2, JAK3, KAT6A, KDM5A, KDSR, KMT2A, KNL1, LASP1, LCK, LCP1, LMO1, LMO2, LYL1, LYN, MAF, MAFB, MALT1, MDS2, MECOM, MLF1, MLLT1, MLLT10, MLLT11, MLLT3, MLLT6, MN1, MNX1, MPL, MRTFA, MSI2, MSN, MTCP1, MUC1, MYD88, MYH11, MYH9
NACA, NCKIPSD, NFKB2, NIN, NPM1, NSD1, NSD2, NSD3, NT5C2, NUMA1, NUP214, NUP98, OLIG2, P2RY8, PAFAH1B2, PAX5, PDCD1LG2, PDE4DIP, PDGFRB, PER1, PHF6, PICALM, PIERCE2, PIM1, PML, POT1, POU2AF1, PRDM1, PRDM16, PRF1, PRKCB, PRRX1, PSIP1, PTPN11, PTPN6, PTPRC, RABEP1, RALGDS, RAP1GDS1, RARA, RBM15, REL, RHOH, RMI2, RNF213, RPL10, RPL22, RPL5, RPN1, RUNX1
RUNX1T1, SBDS, SEPTIN5, SEPTIN6, SEPTIN9, SET, SETBP1, SF3B1, SGK1, SH2B3, SH3GL1, SMC1A, SNX29, SOCS1, SOX21, SPECC1, SPEN, SRSF2, SRSF3, STAT3, STIL, SYK, TAL1, TAL2, TCF3, TCL1A, TENT5C, TET1, TET2, TFPT, TFRC, TLX1, TLX3, TMSB4X, TNFAIP3, TNFRSF14, TNFRSF17, TNRC18, TOP1, TPM4, TRA, TRB, TRIM24, TRIP11, U2AF1, VAV1, WAS, XPO1, ZBTB16, ZMYM2
ZNF384, ZNF521, ZRSR2